Txn2 (MGI:MGI:1929468)
GO-CAM causal activity model. Organism: Mus musculus.

Other statements:
- Txn2 (located in mitochondrion (part of brain)) [PMID 14651853]
- Txn2 (located in mitochondrion (part of heart)) [PMID 14651853]
- Txn2 (located in mitochondrion (part of liver)) [PMID 14651853]
- Txn2 (located in mitochondrion (part of metanephros)) [PMID 14651853]
- Txn2 (located in mitochondrion) [PMID 18614015]